POLR2H (polymerase (RNA) II (DNA directed) polypeptide H)
Signalling relations curated in SPIKE. Organism: Homo sapiens.

- Member of: RNA Polymerase II holoenzyme complex (unphosphoryl (complex); RNA Polymerase II holoenzyme complex (hypophosphor (complex); RNA Polymerase I Holoenzyme (Human) (complex); RNA Polymerase III Holoenzyme (complex); RNA polymerase II (complex)
- Interacts with: MED10 (Y2H) [PMID 17145710]; KLHL8 (IP) [PMID 16713569]; TRAF6 (Y2H) [PMID 17145710, 17353931]; NFKBIB (Y2H) [PMID 14743216, 17145710]; IKBKE (Y2H) [PMID 17145710, 17353931]; EIF1B (Y2H) [PMID 17145710]; MED19 (Y2H) [PMID 17145710]; MED29 (Y2H) [PMID 17145710]; NME2 (Y2H) [PMID 17145710, 17353931]; MED26 (Y2H) [PMID 17145710]; CD40 (Y2H) [PMID 17145710, 17353931]